xyloglucan degradation I (endoglucanase)

Organisms with evidence: not recorded in this copy
Source: MetaCyc

Identifier: PWY-6791
Pathway class: Glycan Degradation; Xyloglucan Degradation
Expected taxonomic range: Fungi

Reaction steps:
1. a xyloglucan => D-glucopyranose + α-D-xylopyranose + β-D-galactopyranose + L-fucopyranose (RXN-14885)
   no enzyme is linked to this step in the database
